# Carcinoma
Organism: Homo sapiens
Source: DisGeNet, disease

Members (163):
1. ABCB1, ACKR3, ACSL1, ACTB, ACTG1, ACTN4, ADCY5, ALCAM, ANGPTL4, ANXA1, ANXA4, AQP1, ATP7B, BASP1, BCL2, BCL2L1, BRCA1, CAPZB, CASK, CCND1, CCNH, CDC42, CDH1, CDK4, CDS1, CNN3, COL5A1, CORO1A, CSF2, CSF3, CSN2, CSN3, DBI, DES, DNMT1, DNMT3B, DUSP6, EEF1A1, EFEMP1, EGFR, EIF5A, ENO1, EPCAM, EPHX1, ESR1, ESR2, EZR, FABP4, FHIT, FN1
2. FURIN, G0S2, GATA3, GATM, GDA, GGT1, GLYCAM1, GNAI2, GSS, GSTP1, GSTT1, H3-3A, HBA2, HIF1A, HNRNPA1, HRAS, ID3, ID4, IL6ST, INSIG1, KITLG, KRAS, KRT5, KRT71, KYAT1, LGALS7B, LIN7A, LPL, LSR, LY96, MDH2, MERTK, MET, MGP, MIF, MPZL1, MRC2, MYC, NDN, NSMF, OXT, PADI4, PDGFA, PEBP1, PGAM1, PGR, PHB1, PIK3R1, PKM, PLAUR
3. PLK2, PPARA, PRDX2, PRLR, PSMA4, PSME1, PTBP1, PTEN, PTGS1, PTGS2, PTN, RAN, RASA1, RASGRF2, RB1, RBP1, RBP4, RCN1, RHOA, RPL3, RPL6, RPS14, S100A6, S1PR1, SCARB1, SCD, SELENOP, SGK1, SLC12A2, SLC25A10, SNCG, SNRPD3, SOD2, SOX9, SPINT2, SRSF2, STAT3, STAT5A, STMN1, TF, TGFB1, TGFBR2, THRSP, TKT, TLE4, TLR4, TMEM37, TP53, TP53I3, TP63
4. TPM3, TRPS1, TSC22D1, TSHR, TUBB2B, TYMP, UBE2I, UCP2, URI1, VAMP8, VHL, XDH, YWHAZ